Organism: Clostridium acetobutylicum (strain ATCC 824 / DSM 792 / JCM 1419 / IAM 19013 / LMG 5710 / NBRC 13948 / NRRL B-527 / VKM B-1787 / 2291 / W)

Sub-pathway: alpha-ribazole from 5,6-dimethylbenzimidazole
Step 1 of 2: Nicotinate-nucleotide--dimethylbenzimidazole phosphoribosyltransferase, gene cobT (CA_C1372), UniProt Q97JB4, EC 2.4.2.21
  5,6-dimethylbenzimidazole + nicotinate beta-D-ribonucleotide = alpha-ribazole 5'-phosphate + nicotinate + H(+) [RHEA:11196]
  Function: Catalyzes the synthesis of alpha-ribazole-5'-phosphate from nicotinate mononucleotide (NAMN) and 5,6-dimethylbenzimidazole (DMB).
  Evidence for the pathway: by sequence model

Pathway: alpha-ribazole biosynthesis (nucleoside biosynthesis) in Clostridium acetobutylicum (strain ATCC 824 / DSM 792 / JCM 1419 / IAM 19013 / LMG 5710 / NBRC 13948 / NRRL B-527 / VKM B-1787 / 2291 / W).
